Curated chemical-gene interactions, Comparative Toxicogenomics Database
Organism: Homo sapiens

The compound results in decreased activity of protein:
- P2RY6 (PMID 32941855)

Interactions in context:
- [the compound binds to and results in decreased activity of P2RY6 protein] which results in decreased expression of MAPK1 protein modified form (PMID 24418705)
- [the compound binds to and results in decreased activity of P2RY6 protein] which results in decreased expression of MAPK3 protein modified form (PMID 24418705)
- the compound binds to and results in decreased activity of P2RY6 protein (PMID 22129738)
- the compound inhibits the reaction [P2RY6 protein promotes the reaction [Adenosine Triphosphate results in decreased susceptibility to Hydrogen Peroxide]] (PMID 22129738)

Effects on cell and tissue processes:
- [the compound binds to and results in decreased activity of P2RY6 protein] which affects DNA repair, in Lung, Cell Line, Tumor (PMID 24418705)
- [the compound binds to and results in decreased activity of P2RY6 protein] which affects negative regulation of ERK1 and ERK2 cascade, in Lung, Cell Line, Tumor (PMID 24418705)
- [the compound binds to and results in decreased activity of P2RY6 protein] which affects positive regulation of cell death, in Lung, Cell Line, Tumor (PMID 24418705)
- the compound inhibits the reaction [Cesium-137 results in increased positive regulation of response to DNA damage stimulus], in Bronchi, Epithelial Cells, Cell Line, Transformed, Cell Nucleus (PMID 32941855)
- the compound inhibits the reaction [[Cesium-137 results in increased positive regulation of response to DNA damage stimulus] which results in increased expression of and affects the localization of H2AX protein modified form], in Bronchi, Epithelial Cells, Cell Line, Transformed, Cell Nucleus (PMID 32941855)
- the compound inhibits the reaction [[Cesium-137 results in increased positive regulation of response to DNA damage stimulus] which results in increased expression of and affects the localization of TP53BP1 protein], in Bronchi, Epithelial Cells, Cell Line, Transformed, Cell Nucleus (PMID 32941855)
- [the compound binds to and results in decreased activity of P2RY6 protein] which affects response to gamma radiation, in Lung, Cell Line, Tumor (PMID 24418705)

Compound: N,N''-1,4-butanediylbis(N'-(3-isothiocyanatophenyl))thiourea (MeSH C541384)
